Pathway figure: Intervertebral Disc Degeneration Treatment with Deer Antlers Based on Network Pharmacology and Molecular Docking
Paper: Mechanisms of Intervertebral Disc Degeneration Treatment with Deer Antlers Based on Network Pharmacology and Molecular Docking. Rui Weng, et al. Evid Based Complement Alternat Med. 2022;2022:8092848. PMC9470325, F8

Caption: PI3K-Akt signaling pathway diagram.
